HEXB (Homo sapiens): relations recorded in HumanCyc
Pathway Commons derived these pairs by rule from the database's reactions. Any PMIDs belong to those reactions, and may not test the pair.

HEXB catalyses a step that follows the step catalysed by HEXA; PGLYRP2.
HEXB catalyses a step that precedes the step catalysed by B4GALT2 [PMID 9405390]; B4GALT3 [PMID 9405390]; B4GALT5; HEXA; NAGK; SULT1C3 [PMID 8652542]; SULT1E1 [PMID 8652542].
HEXB controls consumption of N,N',N''-triacetylchitotriose; N,N'-diacetylchitobiose [PMID 758959, 2423070, 6219664, 10481922]; N-acetyl-D-hexosaminide [PMID 8652542].
HEXB controls production of 1,6-anhydro-N-acetyl-beta-muramate; N,N'-diacetylchitobiose; N-acetyl-D-glucosamine; alcohol [PMID 8652542].
HEXB is in a complex with HEXA [PMID 6458607, 11707436, 14681455, 16698036, 25645918].